Type: protein
Organism: Homo sapiens

Curated causal relations that act on it:
1. DVL1 (Segment polarity protein dishevelled homolog DVL-1) up-regulates the activity of [this protein].
  Evidence (PMID 19279717; Homo sapiens): Dsh through PLC activates IP3, which leads to release of intracellular Ca2+, which in turn activates CamK11 and calcineurin
2. DVL2 (Segment polarity protein dishevelled homolog DVL-2) up-regulates the activity of [this protein].
  Evidence (PMID 19279717; Homo sapiens): Dsh through PLC activates IP3, which leads to release of intracellular Ca2+, which in turn activates CamK11 and calcineurin
3. DVL3 (Segment polarity protein dishevelled homolog DVL-3) up-regulates the activity of [this protein].
  Evidence (PMID 19279717; Homo sapiens): Dsh through PLC activates IP3, which leads to release of intracellular Ca2+, which in turn activates CamK11 and calcineurin
4. GNA11 (Guanine nucleotide-binding protein subunit alpha-11) up-regulates the activity of [this protein] by binding.
  Evidence (PMID 27515033; Homo sapiens): TRH-R1 receptor, which is coupled to Gq/11 protein, activates phospholipase C, mobilizes calcium and activates protein kinase C.
5. GNA14 (Guanine nucleotide-binding protein subunit alpha-14) up-regulates the activity of [this protein] by binding.
  Evidence (PMID 1334487; Chlorocebus aethiops, COS-7 cell): This suggests that both Gal4 and Gal6 can activate PLC b1.
6. GNA15 (Guanine nucleotide-binding protein subunit alpha-15) up-regulates the activity of [this protein] by binding.
  Evidence (PMID 1334487; Chlorocebus aethiops, COS-7 cell): This suggests that both Gal4 and Gal6 can activate PLC b1.
7. GNAQ (Guanine nucleotide-binding protein G(q) subunit alpha) up-regulates [this protein] by binding.
  Evidence (PMID 8245028; Homo sapiens): The beta- but not the gamma- and delta-type isozymes of inositol phospholipid-specific phospholipase c (plc) are activated by g protein alpha q and beta gamma subunits.
8. GNAS (Guanine nucleotide-binding protein G(s) subunit alpha isoforms short) up-regulates the activity of [this protein] by binding.
  Evidence (PMID 8245028; Homo sapiens): The beta- but not the gamma- and delta-type isozymes of inositol phospholipid-specific phospholipase c (plc) are activated by g protein alpha q and beta gamma subunits.
9. ERK1/2 (protein family: MAPK3, MAPK1) up-regulates the activity of [this protein] by phosphorylation.
  Evidence (PMID 11287604; in vitro; inferred from 70% family members): Plc beta1 could be efficiently phosphorylated by activated mitogen-activated protein kinase but not by pka. The erk phosphorylation site was mapped to serine 982
10. Gbeta (protein family: GNB5, GNB3, GNB1, GNB2, GNB4) up-regulates the activity of [this protein] by phosphorylation.
  Evidence (PMID 11287604; in vitro; inferred from 70% family members): Plc beta1 could be efficiently phosphorylated by activated mitogen-activated protein kinase but not by pka. The erk phosphorylation site was mapped to serine 982
11. MAPK1 (Mitogen-activated protein kinase 1) up-regulates the activity of [this protein] by phosphorylation at Ser982 (KKKSEPSsPDHGSST).
  Evidence (PMID 11287604; in vitro): coimmunoprecipitation detected a specific association between the activated erk and plc beta1 within the nucleus. In vitro studies revealed that recombinant plc beta1 could be efficiently phosphorylated by activated mitogen-activated protein kinase but not by pka. The erk phosphorylation site was mapped to serine 982 this result suggests that erk-evoked phosphorylation of plc beta1 at serine 982 plays a critical role in the activation of the nuclear pi cycle and is also crucial to the mitogenic action of igf-i.
12. MAPK3 (Mitogen-activated protein kinase 3) up-regulates the activity of [this protein] by phosphorylation at Ser982 (KKKSEPSsPDHGSST).
  Evidence (PMID 11287604; in vitro): Plc beta1 could be efficiently phosphorylated by activated mitogen-activated protein kinase but not by pka. The erk phosphorylation site was mapped to serine 982
13. GNB1 (Guanine nucleotide-binding protein G(I)/G(S)/G(T) subunit beta-1) down-regulates [this protein] by binding.
  Evidence (PMID 8870665; Homo sapiens): These results indicate that g-protein beta gamma subunits constitute a mechanism by which g-protein mediate a rapid and transient plc- beta 1.
14. PRKCA (Protein kinase C alpha type) acts, with unknown effect, on [this protein] by phosphorylation at Ser887 (HSQPAPGsVKAPAKT).
  Evidence (PMID 11278470; Mus musculus, 3T3-Swiss albino cell): . Two-dimensional phosphopeptide mapping and site-directed mutagenesis demonstrated that PKC promoted phosphorylation of PLC beta1 at serine 887 in the nucleus of IGF-I-treated cells. Overexpression of either a PLC beta1 mutant in which the PKC phosphorylation site Ser(887) was replaced by alanine, or a dominant-negative PKC alpha, resulted in a sustained activation of nuclear PLC following IGF-I stimulation.

Regulated entity: PLCB1
Identifier: Q9NQ66
Protein name: 1-phosphatidylinositol 4,5-bisphosphate phosphodiesterase beta-1